EREG/EGFR Pathway in Tumor Progression
The Role of EREG/EGFR Pathway in Tumor Progression. Wan-Li Cheng, et al. Int J Mol Sci. 2021 Dec;22(23):12828. PMC8657471, F5

Potential targeting of EREG/EGFR may be applied to a subset of NSCLC and gastric cancer patients. (A) High EREG expression levels were found in the EGFR-mutant, BRAF-mutant NSCLC cells, a subset of NSCLC cells with wild-type EGFR/KRAS/BRAF. In NSCLC cells overexpressing EREG, the inhibition of MEK or ERK could reduce the expression of EREG regardless of the mutation status. Therefore, the activation of the MEK/ERK pathway is a common mechanism of EREG upregulation in NSCLC. EREG levels are decreased by siRNA-mediated EGFR knockdown and EGFR inhibitors in EGFR-mutant NSCLC cells. Moreover, lung tumors of mutant EGFR transgenic mice exhibit high EREG expression. In NSCLC cells with EGFR mutations, both EREG knockdown and anti-EREG antibodies inhibit cell proliferation and invasion and induce apoptosis. Collectively, targeting EREG may be a therapeutic option for EGFR-mutant NSCLC cells with resistance to EGFR-TKIs. (B) EREG is epigenetically silenced in gastric cancer cells through aberrant DNA methylation and histone modification. EREG is methylated and reduced in human gastric cancer cells and primary tissues from a subset of gastric cancer patients. EREG gene expression was reduced by aberrant CpG methylation of the EREG promoter. In addition, treatment with 5-aza-CdR demethylated the CpG site in the EREG promoter, which resulted in the rescue of EREG expression. DNA methyltransferase 3 beta (DNMT3b) predominantly regulates CpG methylation and silencing of the EREG gene. Moreover, treatment with 5-aza-CdR dynamically increased active histone marks (H3K4me3 and AcH3) and decreased the repressive mark (H3K27me2). The combination treatment with 5-aza-CdR and cetuximab exerts a synergistic antiproliferative effect on gastric cancer cells.

Automatic matches of the figure's words to Homo sapiens gene names (unchecked): BRAF, EGFR, KRAS, EREG
Automatic matches of the figure's words to Mus musculus gene names (unchecked): Braf, Egfr, Kras, Ereg, ras
